A KEGG ortholog group

Pathways:
* Autophagy - other (map04136)
* Autophagy - animal (map04140)
* Longevity regulating pathway (map04211)
* Alzheimer disease (map05010)
* Amyotrophic lateral sclerosis (map05014)
* Huntington disease (map05016)
* Spinocerebellar ataxia (map05017)
* Pathways of neurodegeneration - multiple diseases (map05022)

Functional classification:
* KEGG Orthology (KO) > Brite Hierarchies > Protein families: genetic information processing > Membrane trafficking
* Membrane trafficking > Autophagy > Autophagosome formation proteins > ULK complex

This ortholog is autophagy-related protein 101.
KEGG ortholog K19730
Symbol: ATG101

Genes in model organisms:
* Homo sapiens (human): ATG101
* Mus musculus (house mouse): Atg101
* Drosophila melanogaster (fruit fly): Atg101
* Caenorhabditis elegans (nematode): epg-9
* Arabidopsis thaliana (thale cress): AT5G66930
* Rattus norvegicus (rat): Atg101
* Danio rerio (zebrafish): atg101
* Schizosaccharomyces pombe (fission yeast): atg101
* Oryza sativa japonica (Japanese rice): 4352156

References:
* Hosokawa N et al. Atg101, a novel mammalian autophagy protein interacting with Atg13. Autophagy 5:973-9 (2009) doi:10.4161/auto.5.7.9296
